Organism: Homo sapiens
Source: miRTarBase
Content: experimentally tested microRNA to target interactions; genes are those of the organism named

Weak evidence from HITS-CLIP, PMID 19536157 (10):
ARMC10, CMBL, CYP20A1, EPGN, GJB7, LRRC15, RNF187, RNPEPL1, TRIM66, VAMP1

Weak evidence from HITS-CLIP, PMID 21572407 (1):
- IGF2BP1 (insulin like growth factor 2 mRNA binding protein 1)

Weak evidence from HITS-CLIP, PMID 23313552 (1):
RUNX1

Weak evidence from HITS-CLIP, PMID 23824327 (27):
ALKBH4, NAV1, SRD5A1, NANOS1, SYT7, TXLNB, PTAR1, ABCB11, TPI1, GPR158, RCAN1, BAG4, EXOC7, KIAA1958, IFNAR1, PAIP2B, F2RL1, MFSD6, ANAPC1, C14orf180, ERCC1, BMP5, ZNF573, CDH13, JAGN1,
LRRFIP1, WT1

Weak evidence from HITS-CLIP, PMID 27418678 (1):
- ANO8 (anoctamin 8)

Weak evidence from PAR-CLIP, PMID 20371350 (3):
CCNT1, DLC1, PTMA

Weak evidence from PAR-CLIP, PMID 21572407 (4):
- LCOR (ligand dependent nuclear receptor corepressor)
- ARL13B (ARF like GTPase 13B)
- QSER1 (glutamine and serine rich 1)
- TENT5A (terminal nucleotidyltransferase 5A)

Weak evidence from PAR-CLIP, PMID 22012620 (9):
MTRNR2L3, MTRNR2L11, HMGN2, CDK6, AMOTL1, MTRNR2L10, DDX17, KIAA1549, MTRNR2L7

Weak evidence from PAR-CLIP, PMID 22100165 (2):
- CUL3 (cullin 3)
- UQCC6 (ubiquinol-cytochrome c reductase complex assembly factor 6)

Weak evidence from PAR-CLIP, PMID 23446348 (2):
ALYREF, RAB11FIP4

Weak evidence from PAR-CLIP, PMID 23592263 (4):
- CTC1 (CST telomere replication complex component 1)
- YWHAE (tyrosine 3-monooxygenase/tryptophan 5-monooxygenase activation protein epsilon)
- PER1 (period circadian regulator 1)
- NDUFC2-KCTD14 (NDUFC2-KCTD14 readthrough)

Weak evidence from PAR-CLIP, PMID 26701625 (3):
- RGP1 (RGP1 partner of RAB6A GEF complex)
- EIF5A2 (eukaryotic translation initiation factor 5A2)
- CSNK2A1 (casein kinase 2 alpha 1)

Weak evidence from PAR-CLIP, PMID 27292025 (3):
SLC2A5 SMAD2 IGSF9

microRNA: hsa-miR-1266-3p
